Thioguanine Action Pathway (old) (SMP0000430, PW000429)

Organism: Homo sapiens
Category: Metabolite Pathway / Drug Action

Reactions and transport
1. Adenosine monophosphate + Adenosine triphosphate => 2 Adenosine diphosphate; enzyme: Adenylate kinase isoenzyme 1 (AK1); in Cytoplasm
2. Adenosine triphosphate + Guanosine diphosphate <=> Adenosine diphosphate + Guanosine triphosphate; enzyme: Nucleoside diphosphate kinase 6 (NME6); EC 2.7.4.6; in Cytoplasm
3. Guanosine triphosphate + Water => Guanosine diphosphate + Phosphate; enzyme: Ectonucleoside triphosphate diphosphohydrolase 8 (ENTPD8); EC 3.6.1.5; in Cell Membrane
4. Water + Diguanosine tetraphosphate => Guanosine monophosphate + Guanosine triphosphate; enzyme: Bis(5'-nucleosyl)-tetraphosphatase [asymmetrical] (NUDT2); EC 3.6.1.17; in Cytoplasm
5. Guanosine monophosphate + Adenosine triphosphate <=> Adenosine diphosphate + Guanosine diphosphate; enzyme: Guanylate kinase (GUK1); EC 2.7.4.8; in Cytoplasm
6. Guanosine monophosphate + Pyrophosphate <=> Phosphoribosyl pyrophosphate + Guanine; enzyme: Hypoxanthine-guanine phosphoribosyltransferase (HPRT1), Adenine phosphoribosyltransferase (APRT); EC 2.4.2.7; in Cytoplasm
7. Thioguanine + Phosphoribosyl pyrophosphate => 6-Thioguanosine monophosphate + Pyrophosphate; enzyme: Hypoxanthine-guanine phosphoribosyltransferase (HPRT1); EC 2.4.2.8; in Cytoplasm
8. 6-Thioguanosine monophosphate [Cytosol] + Adenosine triphosphate [Cytosol] + Water [Cytosol] => 6-Thioguanosine monophosphate [Extracellular Space] + Adenosine diphosphate [Cytosol] + Phosphate [Cytosol]; enzyme: Multidrug resistance-associated protein 4 (ABCC4) in Cell Membrane
9. 6-Thioguanosine monophosphate [Cytosol] + Adenosine triphosphate [Cytosol] + Water [Cytosol] => 6-Thioguanosine monophosphate [Extracellular Space] + Adenosine diphosphate [Cytosol] + Phosphate [Cytosol]; enzyme: Multidrug resistance-associated protein 5 (ABCC5) in Cell Membrane
10. 6-Thioguanosine monophosphate => Thioguanosine 5'-diphosphate; in Cytosol
11. Thioguanosine 5'-diphosphate => Thiodeoxyguanosine 5'-diphosphate; in Cytosol
12. Thiodeoxyguanosine 5'-diphosphate => 1-phosphatidyl-1D-myo-inositol 4-phosphate; in Cytosol
13. Thioguanosine 5'-diphosphate => Thioguanosine 5'-triphosphate; in Cytosol
14. 6-Thioguanosine monophosphate + S-Adenosylmethionine => S-Adenosylhomocysteine + Methyl-thioguanosine monophosphate; enzyme: Thiopurine S-methyltransferase (TPMT); EC 2.1.1.67; in Cytosol
15. Water + Guanine => Ammonia + Xanthine; enzyme: Guanine deaminase (GDA); EC 3.5.4.3; in Cytoplasm
16. Xanthine + Water + NAD => NADH + Uric acid; enzyme: Xanthine dehydrogenase/oxidase (XDH); in Peroxisome
17. Guanosine monophosphate + Water => Guanosine + Phosphoric acid; enzyme: Cytosolic purine 5'-nucleotidase (NT5C2); EC 3.1.3.5; in Cytoplasm
18. Guanosine + Phosphate <=> Ribose 1-phosphate + Guanine; enzyme: Purine nucleoside phosphorylase (PNP); EC 2.4.2.1; in Cytoplasm
19. Adenosine triphosphate + Water => Adenosine diphosphate + Phosphoric acid; enzyme: ATPase family AAA domain-containing protein 1 (ATAD1); EC 3.6.1.3; in Peroxisome
20. Water + Guanosine diphosphate => Phosphate + Guanosine monophosphate; enzyme: Ectonucleoside triphosphate diphosphohydrolase 5 (ENTPD5); in Endoplasmic Reticulum Membrane
21. Adenosine triphosphate => cAMP + Pyrophosphate; enzyme: Adenylate cyclase type 2 (ADCY2); EC 4.6.1.1; in Cytoplasm
22. Water + cAMP => Adenosine monophosphate; enzyme: cAMP-specific 3',5'-cyclic phosphodiesterase 4D (PDE4D); EC 3.1.4.53; in Cytoplasm
23. Adenosine monophosphate + Water <=> Inosinic acid + Ammonia; enzyme: AMP deaminase 1 (AMPD1); EC 3.5.4.6; in Cytoplasm
24. L-Aspartic acid + Inosinic acid + Guanosine triphosphate <=> Adenylsuccinic acid + Phosphate + Guanosine diphosphate; enzyme: Adenylosuccinate synthetase isozyme 2 (ADSS2); EC 6.3.4.4; in Cytoplasm
25. Adenylsuccinic acid <=> Fumaric acid + Adenosine monophosphate; enzyme: Adenylosuccinate lyase (ADSL); EC 4.3.2.2; in Cytoplasm
26. Inosinic acid + Water + NAD => NADH + Xanthylic acid; enzyme: Inosine-5'-monophosphate dehydrogenase 1 (IMPDH1); EC 1.1.1.205; in Cytoplasm
27. Xanthylic acid + Pyrophosphate <=> Phosphoribosyl pyrophosphate + Xanthine; enzyme: Hypoxanthine-guanine phosphoribosyltransferase (HPRT1); EC 2.4.2.8; in Cytoplasm
28. Adenosine triphosphate + Ammonia + Xanthylic acid => Adenosine monophosphate + Guanosine monophosphate + Pyrophosphate; enzyme: GMP synthase [glutamine-hydrolyzing] (GMPS); EC 6.3.5.2; in Cytoplasm
29. Water + Xanthylic acid => Xanthosine + Phosphate; enzyme: Cytosolic purine 5'-nucleotidase (NT5C2); EC 3.1.3.5; in Cytoplasm
30. Xanthosine + Phosphate <=> Ribose 1-phosphate + Xanthine; enzyme: Purine nucleoside phosphorylase (PNP); EC 2.4.2.1; in Cytoplasm
31. Inosinic acid + Pyrophosphate <=> Hypoxanthine + Phosphoribosyl pyrophosphate; enzyme: Hypoxanthine-guanine phosphoribosyltransferase (HPRT1); EC 2.4.2.8; in Cytoplasm
32. Hypoxanthine + Oxygen + Water => Xanthine + Hydrogen peroxide; enzyme: Xanthine dehydrogenase/oxidase (XDH); in Peroxisome
33. Inosinic acid + Ammonia + NADP <=> Guanosine monophosphate + NADPH; enzyme: GMP reductase 1 (GMPR); EC 1.7.1.7; in Cytoplasm
34. Inosinic acid + Water => Inosine + Phosphate; enzyme: Cytosolic purine 5'-nucleotidase (NT5C2); EC 3.1.3.5; in Cytoplasm
35. Inosine + Phosphate <=> Ribose 1-phosphate + Hypoxanthine; enzyme: Purine nucleoside phosphorylase (PNP); EC 2.4.2.1; in Cytoplasm
36. Inosinic acid + Water <=> Phosphoribosyl formamidocarboxamide; enzyme: Bifunctional purine biosynthesis protein PURH (ATIC); in Cytoplasm
37. Water + Guanosine triphosphate => Guanosine monophosphate + Pyrophosphate; enzyme: Inosine triphosphate pyrophosphatase (ITPA); EC 3.6.1.19; in Cytoplasm
38. Adenosine diphosphate ribose + Water => Adenosine monophosphate + D-Ribose 5-phosphate; enzyme: ADP-sugar pyrophosphatase (NUDT5); in Cytoplasm
39. Adenosine triphosphate + D-Ribose 5-phosphate <=> Adenosine monophosphate + Phosphoribosyl pyrophosphate; enzyme: Ribose-phosphate pyrophosphokinase 3 (PRPS1L1); EC 2.7.6.1; in Cytoplasm
40. Guanosine triphosphate => Guanosine 2',3'-cyclic phosphate + Pyrophosphate; enzyme: Guanylate cyclase (GUCY1B1, GUCY1A2); EC 4.6.1.2; in Cytoplasm
41. Water + Guanosine 2',3'-cyclic phosphate => Guanosine monophosphate; enzyme: cAMP and cAMP-inhibited cGMP 3',5'-cyclic phosphodiesterase 10A (PDE10A); in Cytoplasm
42. Deoxyadenosine monophosphate + Adenosine triphosphate <=> Adenosine diphosphate + dADP; enzyme: Adenylate kinase isoenzyme 1 (AK1); in Cytoplasm
43. dADP + Phosphate => Deoxyadenosine triphosphate + Water; enzyme: Ectonucleoside triphosphate diphosphohydrolase 5 (ENTPD5); in Endoplasmic Reticulum
44. Adenosine triphosphate + dADP <=> Deoxyadenosine triphosphate + Adenosine diphosphate; enzyme: Nucleoside diphosphate kinase 6 (NME6); EC 2.7.4.6; in Cytoplasm
45. dADP + Thioredoxin (TXN) + Water <=> Adenosine diphosphate + Thioredoxin (TXN); enzyme: Ribonucleoside-diphosphate reductase 1 (RRM1, RRM2); EC 1.17.4.1; in Cytosol
46. Adenosine monophosphate + Pyrophosphate <=> Phosphoribosyl pyrophosphate + Adenine; enzyme: Adenine phosphoribosyltransferase (APRT); EC 2.4.2.7; in Cytoplasm
47. Water + Adenosine => Inosine + Ammonia; enzyme: Adenosine deaminase (ADA); EC 3.5.4.4; in Cytoplasm
48. Deoxyadenosine monophosphate + Water <=> Deoxyadenosine + Phosphoric acid; enzyme: Cytosolic purine 5'-nucleotidase (NT5C2); EC 3.1.3.5; in Cytoplasm
49. Deoxyadenosine + Phosphate <=> Deoxyribose 1-phosphate + Adenine; enzyme: Purine nucleoside phosphorylase (PNP); EC 2.4.2.1; in Cytoplasm
50. Deoxyadenosine + Water <=> Deoxyinosine + Ammonia; enzyme: Adenosine deaminase (ADA); EC 3.5.4.4; in Cytoplasm
51. Deoxyinosine + Phosphate <=> Deoxyribose 1-phosphate + Hypoxanthine; enzyme: Purine nucleoside phosphorylase (PNP); EC 2.4.2.1; in Cytoplasm
52. L-Aspartic acid + 5-amino-1-(5-phospho-D-ribosyl)imidazole-4-carboxylate + Adenosine triphosphate <=> SAICAR + Adenosine diphosphate + Phosphoric acid; enzyme: Multifunctional protein ADE2 (PAICS); in Cytoplasm
53. SAICAR <=> Fumaric acid + AICAR; enzyme: Adenylosuccinate lyase (ADSL); EC 4.3.2.2; in Cytoplasm
54. AICAR + 10-Formyltetrahydrofolate <=> Tetrahydrofolic acid + Phosphoribosyl formamidocarboxamide; enzyme: Bifunctional purine biosynthesis protein PURH (ATIC); in Cytoplasm
55. AICAR + Pyrophosphate <=> 5-Aminoimidazole-4-carboxamide + Phosphoribosyl pyrophosphate; enzyme: Adenine phosphoribosyltransferase (APRT); EC 2.4.2.7; in Cytoplasm
56. 5-amino-1-(5-phospho-D-ribosyl)imidazole-4-carboxylate <=> 5-Aminoimidazole ribonucleotide + Carbon dioxide; enzyme: Multifunctional protein ADE2 (PAICS); in Cytoplasm
57. Glycine + 5-Phosphoribosylamine + Adenosine triphosphate => Adenosine diphosphate + Phosphate + Glycineamideribotide; enzyme: Trifunctional purine biosynthetic protein adenosine-3 (GART); in Cytoplasm
58. 10-Formyltetrahydrofolate + Glycineamideribotide => 5'-Phosphoribosyl-N-formylglycinamide + Tetrahydrofolic acid; enzyme: Trifunctional purine biosynthetic protein adenosine-3 (GART); in Cytoplasm
59. Water + Adenosine diphosphate <=> Adenosine monophosphate + Phosphoric acid; enzyme: Ectonucleoside triphosphate diphosphohydrolase 5 (ENTPD5); in Endoplasmic Reticulum Membrane
60. Adenosine + Phosphate <=> Ribose 1-phosphate + Adenine; enzyme: Purine nucleoside phosphorylase (PNP); EC 2.4.2.1; in Cytoplasm
61. Water + Adenosine triphosphate + 5'-Phosphoribosyl-N-formylglycinamide + L-Glutamine => L-Glutamic acid + Adenosine diphosphate + Phosphoric acid + Phosphoribosylformylglycineamidine; enzyme: Phosphoribosylformylglycinamidine synthase (PFAS); EC 6.3.5.3; in Cytoplasm
62. 5-Phosphoribosylamine + L-Glutamic acid + Pyrophosphate <=> Water + Phosphoribosyl pyrophosphate + L-Glutamine; enzyme: Amidophosphoribosyltransferase (PPAT); EC 2.4.2.14; in Cytoplasm
63. Adenosine triphosphate + Phosphoribosylformylglycineamidine => Phosphate + Adenosine diphosphate + 5-Aminoimidazole ribonucleotide; enzyme: Trifunctional purine biosynthetic protein adenosine-3 (GART); in Cytosol
64. L-Glutamine + Adenosine triphosphate + Thioxanthine monophosphate + Water => Adenosine monophosphate + 6-Thioguanosine monophosphate + Pyrophosphate; enzyme: GMP synthase [glutamine-hydrolyzing] (GMPS); EC 6.3.5.2; in Cytosol
65. Mercaptopurine + Phosphoribosyl pyrophosphate => 6-Thioinosine-5'-monophosphate; enzyme: Hypoxanthine-guanine phosphoribosyltransferase (HPRT1); EC 2.4.2.8; in Cytosol
66. 6-Thioinosine-5'-monophosphate [Cytosol] + Adenosine triphosphate [Cytosol] + Water [Cytosol] => 6-Thioinosine-5'-monophosphate [Extracellular Space] + Adenosine diphosphate [Cytosol] + Phosphate [Cytosol]; enzyme: Multidrug resistance-associated protein 5 (ABCC5) in Cell Membrane
67. 6-Thioinosine-5'-monophosphate [Cytosol] + Adenosine triphosphate [Cytosol] + Water [Cytosol] => 6-Thioinosine-5'-monophosphate [Extracellular Space] + Adenosine diphosphate [Cytosol] + Phosphate [Cytosol]; enzyme: Multidrug resistance-associated protein 4 (ABCC4) in Cell Membrane
68. 6-Thioinosine-5'-monophosphate => 6-Mercaptopurine riboside; in Cytosol
69. 6-Mercaptopurine riboside + S-Adenosylmethionine => S-Adenosylhomocysteine + 6-methylmercaptopurine riboside; enzyme: Thiopurine S-methyltransferase (TPMT); EC 2.1.1.67; in Cytoplasm
70. 6-Mercaptopurine riboside => Mercaptopurine; in Cytosol
71. Transport: Mercaptopurine [Cytosol] + Sodium [Cytosol] => Sodium [Extracellular Space] + Mercaptopurine [Extracellular Space]; transporter: Solute carrier family 28 member 3 (SLC28A3)
72. Transport: Sodium [Extracellular Space] + Mercaptopurine [Extracellular Space] => Mercaptopurine [Cytosol] + Sodium [Cytosol]; transporter: Sodium/nucleoside cotransporter 2 (SLC28A2)
73. Transport: Mercaptopurine [Cytosol] => Mercaptopurine [Extracellular Space]; transporter: Equilibrative nucleoside transporter 2 (SLC29A2)
74. Transport: Mercaptopurine [Cytosol] + Sodium [Cytosol] => Sodium [Extracellular Space] + Mercaptopurine [Extracellular Space]; transporter: Equilibrative nucleoside transporter 1 (SLC29A1)
75. Mercaptopurine + S-Adenosylmethionine => S-Adenosylhomocysteine + 6-Methylmercaptopurine; enzyme: Thiopurine S-methyltransferase (TPMT); EC 2.1.1.67; in Cytosol
76. Mercaptopurine => 8-Hydroxythioguanine; enzyme: Aldehyde oxidase (AOX1); in Cytosol
77. Water + Mercaptopurine + NAD => 6-thiouric acid + NADH; enzyme: Xanthine dehydrogenase/oxidase (XDH); in Peroxisome
78. NAD + 6-Thioinosine-5'-monophosphate + Water => Thioxanthine monophosphate + NADH; enzyme: Inosine-5'-monophosphate dehydrogenase 1 (IMPDH1); EC 1.1.1.205; in Cytosol
79. Thioxanthine monophosphate [Cytosol] + Adenosine triphosphate [Cytosol] + Water [Cytosol] => Thioxanthine monophosphate [Extracellular Space] + Adenosine diphosphate [Cytosol] + Phosphate [Cytosol]; enzyme: Multidrug resistance-associated protein 5 (ABCC5) in Cell Membrane
80. Thioxanthine monophosphate [Cytosol] + Adenosine triphosphate [Cytosol] + Water [Cytosol] => Thioxanthine monophosphate [Extracellular Space] + Adenosine diphosphate [Cytosol] + Phosphate [Cytosol]; enzyme: Multidrug resistance-associated protein 4 (ABCC4) in Cell Membrane
81. 6-Thioinosine-5'-monophosphate + S-Adenosylmethionine => S-Adenosylhomocysteine + 6-Methylthiopurine 5'-monophosphate ribonucleotide; enzyme: Thiopurine S-methyltransferase (TPMT); EC 2.1.1.67; in Cytosol
82. 6-Methylthiopurine 5'-monophosphate ribonucleotide + Adenosine triphosphate <=> Adenosine diphosphate + 6-methylmercaptopurine riboside; enzyme: Adenosine kinase (ADK); EC 2.7.1.20; in Cytoplasm
83. dGDP + Thioredoxin (TXN) + Water <=> Guanosine diphosphate + Thioredoxin (TXN); enzyme: Ribonucleoside-diphosphate reductase 1 (RRM1, RRM2); EC 1.17.4.1; in Cytosol
84. 2'-Deoxyguanosine 5'-monophosphate + Adenosine triphosphate <=> Adenosine diphosphate + dGDP; enzyme: Guanylate kinase (GUK1); EC 2.7.4.8; in Cytoplasm
85. Adenosine triphosphate + dGDP => dGTP + Adenosine diphosphate; enzyme: Nucleoside diphosphate kinase 6 (NME6); EC 2.7.4.6; in Cytoplasm
86. Deoxyguanosine + Phosphate <=> Deoxyribose 1-phosphate + Guanine; enzyme: Purine nucleoside phosphorylase (PNP); EC 2.4.2.1; in Cytoplasm
87. Water + Inosine triphosphate => IDP + Phosphate; enzyme: Ectonucleoside triphosphate diphosphohydrolase 8 (ENTPD8); EC 3.6.1.5; in Cytoplasm
88. IDP + Adenosine triphosphate <=> Inosine triphosphate + Adenosine diphosphate; enzyme: Nucleoside diphosphate kinase 6 (NME6); EC 2.7.4.6; in Cytoplasm
89. Water + Inosine triphosphate => Inosinic acid + Pyrophosphate; enzyme: Inosine triphosphate pyrophosphatase (ITPA); EC 3.6.1.19; in Cytoplasm
90. IDP + Water => Inosinic acid + Phosphate; enzyme: Ectonucleoside triphosphate diphosphohydrolase 8 (ENTPD8); EC 3.6.1.5; in Cytoplasm
91. 2'-Deoxyguanosine 5'-monophosphate + Water <=> Deoxyguanosine + Phosphate; enzyme: Cytosolic purine 5'-nucleotidase (NT5C2); EC 3.1.3.5; in Cytoplasm
92. Adenosine triphosphate + Deoxyguanosine <=> Adenosine diphosphate + 2'-Deoxyguanosine 5'-monophosphate; enzyme: Deoxyguanosine kinase (DGUOK); EC 2.7.1.113; in Mitochondrion

Regulation
Inhibition (-): Methylthioinosine-5'-monophosphate Inhibition of Amidophosphoribosyltransferase; 6-Methylthiopurine 5'-monophosphate ribonucleotide [Cytosol]; Amidophosphoribosyltransferase (PPAT) [Cytosol]
Inhibition (-): Thioguanosine 5'-triphosphate Inhibition of Ras-related C3 botulinum toxin substrate 1; Ras-related C3 botulinum toxin substrate 1 (RAC1) [Cell Membrane]; Thioguanosine 5'-triphosphate [Cytosol]

Linked pathways
Mercaptopurine Pathway (SMP0000609) via 6-Thioguanosine monophosphate; Methylthioinosine-5'-monophosphate Inhibition of Amidophosphoribosyltransferase; Thioguanosine 5'-triphosphate Inhibition of Ras-related C3 botulinum toxin substrate 1; Pentose Phosphate Pathway (SMP0000031) via Phosphoribosyl pyrophosphate

Proteins
Equilibrative nucleoside transporter 1 (SLC29A1, Q99808); ATPase family AAA domain-containing protein 1 (ATAD1, Q8NBU5); Xanthine dehydrogenase/oxidase (XDH, P47989); Bis(5'-nucleosyl)-tetraphosphatase [asymmetrical] (NUDT2, P50583); Ribonucleoside-diphosphate reductase large subunit (RRM1, P23921); Ribonucleoside-diphosphate reductase subunit M2 (RRM2, P31350); Nucleoside diphosphate kinase 6 (NME6, O75414); ADP-sugar pyrophosphatase (NUDT5, Q9UKK9); Aldehyde oxidase (AOX1, Q06278); Phosphoribosylformylglycinamidine synthase (PFAS, O15067); Adenylosuccinate lyase (ADSL, P30566); Amidophosphoribosyltransferase (PPAT, Q06203); Trifunctional purine biosynthetic protein adenosine-3 (GART, P22102); GMP synthase [glutamine-hydrolyzing] (GMPS, P49915); cAMP and cAMP-inhibited cGMP 3',5'-cyclic phosphodiesterase 10A (PDE10A, Q9Y233); Ribose-phosphate pyrophosphokinase 3 (PRPS1L1, P21108); Adenylate kinase isoenzyme 1 (AK1, P00568); Adenylosuccinate synthetase isozyme 2 (ADSS2, P30520); Inosine-5'-monophosphate dehydrogenase 1 (IMPDH1, P20839); Bifunctional purine biosynthesis protein PURH (ATIC, P31939); Ectonucleoside triphosphate diphosphohydrolase 5 (ENTPD5, O75356); Thioredoxin (TXN, P10599); Multifunctional protein ADE2 (PAICS, P22234); cAMP-specific 3',5'-cyclic phosphodiesterase 4D (PDE4D, Q08499); Adenosine kinase (ADK, P55263); Guanylate cyclase soluble subunit alpha-2 (GUCY1A2, P33402); Guanylate cyclase soluble subunit beta-1 (GUCY1B1, Q02153); Purine nucleoside phosphorylase (PNP, P00491); Cytosolic purine 5'-nucleotidase (NT5C2, P49902); Solute carrier family 28 member 3 (SLC28A3, Q9HAS3); Multidrug resistance-associated protein 5 (ABCC5, O15440); Multidrug resistance-associated protein 4 (ABCC4, O15439); Adenine phosphoribosyltransferase (APRT, P07741); Inosine triphosphate pyrophosphatase (ITPA, Q9BY32); Hypoxanthine-guanine phosphoribosyltransferase (HPRT1, P00492); Adenosine deaminase (ADA, P00813); Adenylate cyclase type 2 (ADCY2, Q08462); AMP deaminase 1 (AMPD1, P23109); Guanylate kinase (GUK1, Q16774); GMP reductase 1 (GMPR, P36959); Thiopurine S-methyltransferase (TPMT, P51580); Guanine deaminase (GDA, Q9Y2T3); Deoxyguanosine kinase, mitochondrial (DGUOK, Q16854); Ectonucleoside triphosphate diphosphohydrolase 8 (ENTPD8, Q5MY95); Ras-related C3 botulinum toxin substrate 1 (RAC1, P63000); Sodium/nucleoside cotransporter 2 (SLC28A2, O43868); Equilibrative nucleoside transporter 2 (SLC29A2, Q14542)

Metabolites
1-phosphatidyl-1D-myo-inositol 4-phosphate; 10-Formyltetrahydrofolate; 2'-Deoxyguanosine 5'-monophosphate; 5'-Phosphoribosyl-N-formylglycinamide; 5-Aminoimidazole ribonucleotide; 5-Aminoimidazole-4-carboxamide; 5-Phosphoribosylamine; 5-amino-1-(5-phospho-D-ribosyl)imidazole-4-carboxylate; 6-Mercaptopurine riboside; 6-Methylmercaptopurine; 6-Methylthiopurine 5'-monophosphate ribonucleotide; 6-Thioguanosine monophosphate; 6-Thioinosine-5'-monophosphate; 6-methylmercaptopurine riboside; 6-thiouric acid; 8-Hydroxythioguanine; AICAR; Adenine; Adenosine; Adenosine diphosphate; Adenosine diphosphate ribose; Adenosine monophosphate; Adenosine triphosphate; Adenylsuccinic acid; Ammonia; Carbon dioxide; D-Ribose 5-phosphate; Deoxyadenosine; Deoxyadenosine monophosphate; Deoxyadenosine triphosphate; Deoxyguanosine; Deoxyinosine; Deoxyribose 1-phosphate; Diguanosine tetraphosphate; Fumaric acid; Glycine; Glycineamideribotide; Guanine; Guanosine; Guanosine 2',3'-cyclic phosphate; Guanosine diphosphate; Guanosine monophosphate; Guanosine triphosphate; Hydrogen peroxide; Hypoxanthine; IDP; Inosine; Inosine triphosphate; Inosinic acid; L-Aspartic acid; L-Glutamic acid; L-Glutamine; Mercaptopurine; Methyl-thioguanosine monophosphate; NAD; NADH; NADP; NADPH; Oxygen; Phosphate; Phosphoribosyl formamidocarboxamide; Phosphoribosyl pyrophosphate; Phosphoribosylformylglycineamidine; Phosphoric acid; Pyrophosphate; Ribose 1-phosphate; S-Adenosylhomocysteine; S-Adenosylmethionine; SAICAR; Sodium; Tetrahydrofolic acid; Thiodeoxyguanosine 5'-diphosphate; Thioguanine; Thioguanosine 5'-diphosphate; Thioguanosine 5'-triphosphate; Thioxanthine monophosphate; Uric acid; Water; Xanthine; Xanthosine; Xanthylic acid; cAMP; dADP; dGDP; dGTP

Summary
Thioguanine is a purine antimetabolite prodrug closely related to mercaptopurine and similarly inhibits purine metabolism. The thioguanine pathway is shown as a part of the mercaptopurine pathway. Thioguanine exerts cytotoxic effects via incorporation of thiodeoxyguanosine triphosphate into DNA and thioguanosine triphosphate into RNA and inhibition of Ras-related C3 botulinum toxin substrate 1, which induces apoptosis of activated T cells. Once in a cell, thioguanine is converted to thioguanosine monophosphate by hypoxanthine-guanine phosphoribosyltransferase. Thioguanosine monophosphate is then phosphorylated to thioguanosine diphosphate, which is converted via a thiodeoxyguanosine diphosphate intermediate to thiodeoxyguanosine triphosphate. Thiodeoxyguanosine triphosphate is incorporated into DNA causing cytotoxicity. Thioguanosine diphosphate is also converted to thioguanosine triphosphate which is incorporated into RNA. The thioguanosine triphosphate metabolite also inhibits Ras-related C3 botulinum toxin substrate 1, a plasma membrane-associated small GTPase that regulates cellular processes, inducing apoptosis in activated T cells.

References
PMID 18506437, PMID 18685564, PMID 6300847, PMID 2341149, PMID 14702039, PMID 11875050, PMID 16384941, PMID 1969416, PMID 11110714, PMID 8089153, PMID 9453052, PMID 8644731, PMID 8316220, PMID 2674130